Organism: Streptococcus pneumoniae (strain 70585)

Member: Probable tRNA sulfurtransferase, gene thiI (SP70585_0919), UniProt C1C6L4, EC 2.8.1.4
  [ThiI sulfur-carrier protein]-S-sulfanyl-L-cysteine + a uridine in tRNA + 2 reduced [2Fe-2S]-[ferredoxin] + ATP + H(+) = [ThiI sulfur-carrier protein]-L-cysteine + a 4-thiouridine in tRNA + 2 oxidized [2Fe-2S]-[ferredoxin] + AMP + diphosphate [RHEA:24176]
  [ThiS sulfur-carrier protein]-C-terminal Gly-Gly-AMP + S-sulfanyl-L-cysteinyl-[cysteine desulfurase] + AH2 = [ThiS sulfur-carrier protein]-C-terminal-Gly-aminoethanethioate + L-cysteinyl-[cysteine desulfurase] + A + AMP + 2 H(+) [RHEA:43340]
  Location: Cytoplasm
  Function: Catalyzes the ATP-dependent transfer of a sulfur to tRNA to produce 4-thiouridine in position 8 of tRNAs, which functions as a near-UV photosensor. Also catalyzes the transfer of sulfur to the sulfur carrier protein ThiS, forming ThiS-thiocarboxylate. This is a step in the synthesis of thiazole, in the thiamine biosynthesis pathway. The sulfur is donated as persulfide by IscS.
  Evidence for the pathway: by sequence model

Sub-pathway: 4-methyl-5-(2-phosphoethyl)-thiazole from 5-(2-hydroxyethyl)-4-methylthiazole
Step 1 of 1: Hydroxyethylthiazole kinase 1, gene thiM1 (SP70585_0764), UniProt C1C666, EC 2.7.1.50
  5-(2-hydroxyethyl)-4-methylthiazole + ATP = 4-methyl-5-(2-phosphooxyethyl)-thiazole + ADP + H(+) [RHEA:24212]
  Cofactors: Mg(2+)
  Evidence for the pathway: by sequence model
Step 1 of 1: Hydroxyethylthiazole kinase 2, gene thiM2 (SP70585_0771), UniProt C1C673, EC 2.7.1.50
  5-(2-hydroxyethyl)-4-methylthiazole + ATP = 4-methyl-5-(2-phosphooxyethyl)-thiazole + ADP + H(+) [RHEA:24212]
  Cofactors: Mg(2+)
  Function: Catalyzes the phosphorylation of the hydroxyl group of 4-methyl-5-beta-hydroxyethylthiazole (THZ).
  Evidence for the pathway: by sequence model

Pathway: thiamine diphosphate biosynthesis (cofactor biosynthesis) in Streptococcus pneumoniae (strain 70585).
